Receptor-type tyrosine-protein phosphatase S (gene PTPRS, UniProt Q13332, HMDBP08950, locus 19p13.3); also called R-PTP-S, R-PTP-sigma, Receptor-type tyrosine-protein phosphatase sigma

Organism: Homo sapiens
Type: enzyme
EC: 3.1.3.48
Location: Membrane; Single-pass type I membrane protein
General function: Involved in phosphatase activity
Specific function: Interacts with LAR-interacting protein LIP.1.
Domains: I-set (PF07679), fn3 (PF00041), Y_phosphatase (PF00102)

Reactions:
Protein tyrosine phosphate + Water = protein tyrosine + Phosphate (experimental data)

Associated metabolites:
Phosphate; Etidronic acid (PMID 8610169, 11752352); Water

Gene Ontology:
Biological process: cerebellum development; hippocampus development; spinal cord development; cerebral cortex development; corpus callosum development; cell adhesion
Cellular component: integral to plasma membrane
Function: protein tyrosine phosphatase activity; catalytic activity; phosphoprotein phosphatase activity; phosphatase activity; phosphoric ester hydrolase activity; hydrolase activity; hydrolase activity, acting on ester bonds
Molecular function: transmembrane receptor protein tyrosine phosphatase activity
Process: phosphorus metabolic process; phosphate metabolic process; dephosphorylation; cellular metabolic process; protein amino acid dephosphorylation; metabolic process

References:
PMID 19159218, PMID 19349973, PMID 16959974, PMID 16335952, PMID 15057824, PMID 9624153, PMID 8524829, PMID 8992885, PMID 1370651